Dvl1: innate immunity interactions
Curated in InnateDB. Organism: Mus musculus.

- Brd7 interacts with Dvl1 (physical association). pull down, embryonic kidney cell line, PMID 12941796; anti tag coimmunoprecipitation, embryonic kidney cell line, PMID 12941796
- Complex of 3 interactors (physical association). anti tag coimmunoprecipitation, embryonic kidney cell line, PMID 12941796
- Dvl1 interacts with BRD7 (physical association). two hybrid, PMID 12941796; affinity chromatography technology, PMID 12941796
- Nxn interacts with Dvl1 (physical association). anti tag coimmunoprecipitation, fibroblast, embryonic fibroblast cell line, PMID 20400501